Type: protein
Organism: Homo sapiens

Targets:
1. [this protein] up-regulates JAK2 (indirect). PMID 9028317
2. [this protein] up-regulates STAT5A (indirect). PMID 7716810
3. [this protein] up-regulates the activity of JAK2 by binding. PMID 8977526
4. [this protein] is a component of [this protein]/CSF2RB (complex). PMID 9680354

Regulator: CSF2RA
Identifier: P15509
Protein name: Granulocyte-macrophage colony-stimulating factor receptor subunit alpha